A lipid-related gene of Caenorhabditis elegans (LIPID MAPS Proteome Database).

Function: Orphan nuclear receptor.
Similarity: Belongs to the nuclear hormone receptor family. {ECO:0000305}.
Similarity: Contains 1 nuclear receptor DNA-binding domain. {ECO:0000255 PROSITE-ProRule:PRU00407}.
Subcellular Location: Nucleus {ECO:0000255 PROSITE- ProRule:PRU00407}.
GO function: sequence-specific DNA binding (IEA); sequence-specific DNA binding transcription factor activity (IEA); steroid hormone receptor activity (IEA); zinc ion binding (IEA)
GO process: cholesterol homeostasis (IMP); transcription, DNA-templated (IEA)
GO component: nucleus (IDA)
Domains: Nuclear hormone receptor, ligand-binding; Nuclear hormone receptor, ligand-binding, core; Zinc finger, NHR/GATA-type; Zinc finger, nuclear hormone receptor-type

The entry described above is nhr-8, Protein NHR-8 (Caenorhabditis elegans).